multiple organisms: enzymatic reactions outside pathways, EC 3.9

Source: MetaCyc

Reactions:
- a [protein]-Nτ-phospho-L-histidine + H2O => a [protein]-L-histidine + phosphate (EC 3.9.1.3; RXN-17132)
   enzyme: Nτ-phospho-L-histidine phosphatase [Homo sapiens], encoded by PHPT1 (CGI-202); located in cytosol
- a [protein]-N-phospho-L-histidine + H2O => a [protein]-L-histidine + phosphate (EC 3.9.1.3; RXN-17133)
   enzyme: phosphohistidine phosphatase [Homo sapiens], encoded by PHPT1 (CGI-202); located in cytosol
- a [protein]-Nπ-phospho-L-histidine + H2O => a [protein]-L-histidine + phosphate (EC 3.9.1.3; RXN-17131)
   enzyme: Nπ-phospho-L-histidine phosphatase [Homo sapiens], encoded by PHPT1 (CGI-202); located in cytosol
- H2O + Nω-phosphocreatine => phosphate + creatine (EC 3.9.1.1; PHOSPHOAMIDASE-RXN)
   enzyme: creatine phosphate phosphoamidase [Escherichia coli], encoded by phoA (b0383); located in periplasm (sensu Gram-negative Bacteria)
- GMP-N-ε-(N-α-acetyl lysine methyl ester) 5'-phosphoramidate + H2O => GMP + N-α-acetyl lysine methyl ester (EC 3.9.1.-; RXN0-4121)
   enzyme: purine nucleoside phosphoramidase [Escherichia coli], encoded by hinT (b1103); inhibited by tryptamine guanosine carbamate (noncompetitive); located in cytosol
- adenosine 5'-phosphoramidate + H2O <=> AMP + ammonium (EC 3.9.1.-; RXN-12584)
   enzyme: adenosine 5'-phosphoramidase, gene not recorded (protein adenosine 5'-phosphoramidase monomer)
